Left side:
- 2-methylhexadecanoyl-CoA [2-methylhexadecanoyl-CoA(4−)]: CHEBI:84182; formula C38H64N7O17P3S, charge -4; SMILES CCCCCCCCCCCCCCC(C)C(=O)SCCNC(=O)CCNC(=O)[C@H](O)C(C)(C)COP(=O)([O-])OP(=O)([O-])OC[C@H]1O[C@@H](n2cnc3c(N)ncnc32)[C@H](O)[C@@H]1OP(=O)([O-])[O-]
- 2 x malonyl-CoA [malonyl-CoA(5−)]: CHEBI:57384; formula C24H33N7O19P3S, charge -5; SMILES CC(C)(COP(=O)([O-])OP(=O)([O-])OC[C@H]1O[C@@H](n2cnc3c(N)ncnc32)[C@H](O)[C@@H]1OP(=O)([O-])[O-])[C@@H](O)C(=O)NCCC(=O)NCCSC(=O)CC(=O)[O-]
- 2 x H(+) [hydron]: CHEBI:15378; formula H, charge 1; SMILES [H+]
Right side:
- 6-(hexadecan-2-yl)-4-hydroxy-pyran-2-one: CHEBI:85482; formula C21H36O3, charge 0; SMILES CCCCCCCCCCCCCCC(C)c1cc(O)cc(=O)o1
- 2 x CO2 [carbon dioxide]: CHEBI:16526; formula CO2, charge 0; SMILES O=C=O
- 3 x CoA [coenzyme A(4−)]: CHEBI:57287; formula C21H32N7O16P3S, charge -4; SMILES CC(C)(COP(=O)([O-])OP(=O)([O-])OC[C@H]1O[C@@H](n2cnc3c(N)ncnc32)[C@H](O)[C@@H]1OP(=O)([O-])[O-])[C@@H](O)C(=O)NCCC(=O)NCCS
Reaction SMILES (left to right): CCCCCCCCCCCCCCC(C)C(=O)SCCNC(=O)CCNC(=O)[C@H](O)C(C)(C)COP(=O)([O-])OP(=O)([O-])OC[C@H]1O[C@@H](N2C=NC3=C2N=CN=C3N)[C@H](O)[C@@H]1OP(=O)([O-])[O-].CC(C)(COP(=O)([O-])OP(=O)([O-])OC[C@H]1O[C@@H](N2C=NC3=C2N=CN=C3N)[C@H](O)[C@@H]1OP(=O)([O-])[O-])[C@@H](O)C(=O)NCCC(=O)NCCSC(=O)CC(=O)[O-].CC(C)(COP(=O)([O-])OP(=O)([O-])OC[C@H]1O[C@@H](N2C=NC3=C2N=CN=C3N)[C@H](O)[C@@H]1OP(=O)([O-])[O-])[C@@H](O)C(=O)NCCC(=O)NCCSC(=O)CC(=O)[O-].[H+].[H+]>>CCCCCCCCCCCCCCC(C)C1=CC(O)=CC(=O)O1.O=C=O.O=C=O.CC(C)(COP(=O)([O-])OP(=O)([O-])OC[C@H]1O[C@@H](N2C=NC3=C2N=CN=C3N)[C@H](O)[C@@H]1OP(=O)([O-])[O-])[C@@H](O)C(=O)NCCC(=O)NCCS.CC(C)(COP(=O)([O-])OP(=O)([O-])OC[C@H]1O[C@@H](N2C=NC3=C2N=CN=C3N)[C@H](O)[C@@H]1OP(=O)([O-])[O-])[C@@H](O)C(=O)NCCC(=O)NCCS.CC(C)(COP(=O)([O-])OP(=O)([O-])OC[C@H]1O[C@@H](N2C=NC3=C2N=CN=C3N)[C@H](O)[C@@H]1OP(=O)([O-])[O-])[C@@H](O)C(=O)NCCC(=O)NCCS
Status: approved, chemically balanced.

Enzymes curated in Swiss-Prot (1 proteins, 1 organisms):
- Mycobacterium tuberculosis (strain ATCC 25618 / H37Rv): pks18, Alpha-pyrone synthesis polyketide synthase-like Pks18 (P9WPF1; physiological direction left-to-right; experimental; PMID:15984864)

Literature: PMID:15984864

These participants make up RHEA:45876: 2-methylhexadecanoyl-CoA + 2 malonyl-CoA + 2 H(+) = 6-(hexadecan-2-yl)-4-hydroxy-pyran-2-one + 2 CO2 + 3 CoA
